Organism: Homo sapiens
Category: Metabolic

Proteins
Cytochrome P450 3A4 (CYP3A4, P08684)

Compounds and other labels in the diagram
Liver; Malathion

Description
Metabolites of Malathion are predicted with biotransformer.

References
PMID 35536252, PMID 11181494, PMID 3460094, PMID 3267210

Pathway: Malathion Predicted Metabolism Pathway (SMP0174825, PW176507)